(8E,10S)-10-Hydroperoxyoctadeca-8-enoate (cpd31283) in ModelSEED biochemistry

formula C18H33O4, charge -1, mass 314.2457; SMILES CCCCCCCC[C@@H](/C=C/CCCCCCC(=O)[O-])OO; InChIKey HTIQDCPWTUODDW-VMEIHUARSA-M

Synonyms: (8E,10S)-10-hydroperoxyoctadec-8-enoate; (8E,10S)-10-Hydroperoxy-8-octadecenoate; (8E,10S)-10-hydroperoxy-octadeca-8-enoate

KEGG C20702; MetaCyc CPD-15840; ChEBI 75341

Formed in:
- O2 + Oleate => (8E,10S)-10-Hydroperoxyoctadeca-8-enoate (rxn40334, EC 1.13.11.77)
- H2O + Acceptor + (8E,10S)-10-hydroxyoctadec-8-enoate <=> Donor-H2 + (8E,10S)-10-Hydroperoxyoctadeca-8-enoate (rxn47123)